EC 2.4.1.25: 4-alpha-glucanotransferase (BRENDA) (part 6 of 9)
Reaction: Transfers a segment of a (1->4)-alpha-D-glucan to a new position in an acceptor, which may be glucose or a (1->4)-alpha-D-glucan

Protein in Pyrobaculum calidifontis: Pcal_0768 (A3MU77) [Leoni 2021, Mehboob 2020, Krusong 2022]
Reaction and mechanism in Pyrobaculum calidifontis: Transfers a segment of a (1->4)-alpha-D-glucan to a new position in an acceptor, which may be glucose or a (1->4)-alpha-D-glucan (reactions catalyzed by 4alpha-GTases: disproportionation, transglycosylation, and cyclization, overview) [Leoni 2021]
Substrates and products in Pyrobaculum calidifontis: amylomaltases (4-alpha-glucanotransferases) are enzymes which can perform a double-step catalytic process, resulting in a transglycosylation reaction. They hydrolyse glucosidic bonds of alpha-1,4'-D-glucans and transfer the glucan portion with the newly available anomeric carbon to the 4'-position of an alpha-1,4'-D-glucan acceptor. The intramolecular reaction produces a cyclic alpha-1,4'-glucan [Leoni 2021]
Metals and ions in Pyrobaculum calidifontis: no metal ions are required for activity or stability of the enzyme [Mehboob 2020]
Specific activity in Pyrobaculum calidifontis: 690 µmol/min/mg (purified recombinant enzyme, pH 6.9, 80°C) [Mehboob 2020]; 690 µmol/min/mg (pH 6.9, 80°C, disproportionation activity) [Krusong 2022]
Function in Pyrobaculum calidifontis: evolution (the enzyme belongs to the glycoside hydrolase family 77, GH77. Comparisons of enzyme sequences, structure-function relationships, and different structure type groups, overview) [Leoni 2021]; metabolism (amylomaltases in prokaryotes are involved in glycogen degradation and maltose metabolism) [Leoni 2021]; physiological function (amylomaltases (4-alpha-glucanotransferases) are enzymes which can perform a double-step catalytic process, resulting in a transglycosylation reaction. They hydrolyse glucosidic bonds of alpha-1,4'-D-glucans and transfer the glucan portion with the newly available anomeric carbon to the 4'-position of an alpha-1,4'-D-glucan acceptor. The intramolecular reaction produces a cyclic alpha-1,4'-glucan) [Leoni 2021]; evolution (the enzyme belongs to the glycoside hydrolase family 77, GH77) [Mehboob 2020]; evolution (members of 4alphaGTases include amylomaltases from microorganisms and disproportionation enzymes (D-enzymes) from plants and algae, as well as the bacterial cyclodextrin glucanotransferases (CGTases, EC 2.4.1.19). 4alphaGTases belong to the glycoside hydrolase GH13, GH57, and GH77 families as classified by the CAZy database. Pyrobaculum aerophilum amylomaltase belongs to GH77) [Krusong 2022]; physiological function (4-alpha-glucanotransferases (4alphaGTases) catalyze a hydrolysis of an alpha-1,4-linkage and a transfer of a (1,4)-alpha-D-glucan to an acceptor. The intermolecular transglycosylation or disproportionation reaction results in longer chain linear oligosaccharides, while the intramolecular transglycosylation or cyclization reaction produces large-ring cyclodextrins (LR-CDs) or cycloamyloses (CAs), which is a dominant feature in this group. Large-ring cyclodextrin (LR-CD) or cycloamylose (CA) are cyclic (1,4)-alpha-D-glucan polymers consisting of nine or more glucose units, a higher degree of polymerization (DP) than well-known cyclodextrins (alpha-, beta-, and gamma-cyclodextrins (CDs) or CD6, CD7, and CD8). LR-CDs can be produced from starch or linear amylose by an enzymatic reaction of 4alphaGTases, especially the amylomaltases and D-enzymes) [Krusong 2022]
Variants in Pyrobaculum calidifontis: the expression level of the recombinant enzyme in Escherichia coli is not very high. Analysis of the mRNA of initial seven codons at the 5'-end of the gene reveals the presence of a hair pin like secondary structure. This secondary structure is removed by site-directed mutagenesis, without altering the amino acids, which results in enhanced expression of the cloned gene [Mehboob 2020]
pH optimum in Pyrobaculum calidifontis: 6.9 (recombinant enzyme) [Mehboob 2020]; 6.9 (disproportionation activity) [Krusong 2022]
Temperature optimum in Pyrobaculum calidifontis: 80 °C (recombinant enzyme) [Mehboob 2020]; 80 °C (disproportionation activity) [Krusong 2022]
Thermal stability in Pyrobaculum calidifontis: 100 °C (purified recombinant enzyme, half-life is 6 h) [Mehboob 2020]
Stability in Pyrobaculum calidifontis: no metal ions are required for stability of the enzyme [Mehboob 2020]
Cloning in Pyrobaculum calidifontis: gene Pcal_0768, DNA and amino acid sequence determination and analysis, recombinant expression of soluble and active enzyme in Escherichia coli [Mehboob 2020]
Application in Pyrobaculum calidifontis: potential industrial application of amylomaltases from extremophilic Bacteria and Archaea, overview [Leoni 2021]; synthesis (starch modifications and synthesis of cycloamyloses (CAs) for applicative purposes, detailed overview) [Leoni 2021]; synthesis (recombinant Pcal_0768 is successfully employed in the synthesis of modified starch for producing thermo-reversible gel) [Mehboob 2020]
Names used in Pyrobaculum calidifontis: 4alpha-GTase [Leoni 2021]; amylomaltase [Leoni 2021, Mehboob 2020, Krusong 2022]; MalQ [Leoni 2021, Krusong 2022]; prokaryotic 4-alpha-glucanotransferase [Leoni 2021, Krusong 2022]; Pcal_0768 [Mehboob 2020]; 4alphaGTase [Krusong 2022]

Protein in Sus scrofa: studied in [Watanabe 2005, Kylae-Puhju 2004, Watanabe 2006, Watanabe 2008, Yamamoto 2009, Ikeda 2022]
Natural substrates and products in Sus scrofa: glycogen + H2O -> ? [Ikeda 2022]
Substrates and products in Sus scrofa: Glcalpha1-4Glcalpha1-4Glcalpha1-4Glcalpha1-4Glcalpha1-4(Glcalpha1-4Glcalpha1-4 Glcalpha1-4Glcalpha1-6)Glcalpha1-4Glcalpha1-4Glc-maltose, Glcalpha1-4Glcalpha1-4 Glcalpha1-4Glcalpha1-4(Glcalpha1-4Glcalpha1-4Glcalpha1-4Glcalpha1-6)Glcalpha1-4 Glcalpha1-4Glcalpha1-4Glc-maltose or Glcalpha1-4Glcalpha1-4Glcalpha1-4(Glcalpha1-4 Glcalpha1-4Glcalpha1-4Glcalpha1-6)Glcalpha1-4Glcalpha1-4Glcalpha1-4Glcalpha1-4Glc-maltose are suitable fluorogenic substrates for assaying debranching enzyme [Watanabe 2005]; Glcalpha(1,4)Glcalpha(1,4)Glcalpha(1,4)(Glcalpha(1,4)Glcalpha(1,4)Glcalpha(1,4)Glcalpha(1,6))Glcalpha(1,4)Glcalpha(1,4)Glcalpha(1,4)Glcalpha(1,4)Glc-pyridylamine + H2O -> maltotriose + Glcalpha(1,4)Glcalpha(1,4)Glcalpha(1,4)(Glcalpha(1,6))Glcalpha(1,4)Glcalpha(1,4)Glcalpha(1,4)Glcalpha(1,4)Glc-pyridylamine [Watanabe 2006]; 64-O-alpha-maltooligosyl-pyridylamino-maltooctaose + maltohexaose -> 64-O-alpha-D-glucosyl-pyridylamino-maltooctaose + ? (4-alpha-glucanotransferase action of porcine liver GDE on four 64-O-alpha-maltooligosyl-pyridylamino-maltooctaoses, in the presence or absence of an acceptor, maltohexaose, overview) [Watanabe 2008]; the enzyme liberates maltose oligomers from branched dextrins in presence or absence of acceptor maltohexaose, 6_4-O-alpha-glucosyl-pyridylamino-maltooctaose is liberated from 64-O-alpha-maltopentaosyl-pyridylamino-maltooctaose, 64-O-alpha-maltotetraosyl-pyridylamino-maltooctaose and 64-O-alpha-maltotriosyl-pyridylamino-maltooctaose, whereas 64-O-alpha-maltosyl-pyridylamino-maltooctaose is resistant to the enzyme, donor substrate specificity of GDE, GDE 4-alpha-glucanotransferase removes a maltotriosyl residue from the maltotetraosyl branch in a way that the alpha-1,6-linked glucosyl residue is retained, overview [Watanabe 2008]; Glc-alpha-(1,4)-Glc-alpha-(1,4)-Glc-alpha(1,4)(Glc-alpha-(1,4)-Glc-alpha-(1,4)Glc-alpha-(1,4)-Glc-alpha-(1,6))Glc-alpha-(1,4)-Glc-alpha(1,4)-Glc-alpha-(1,4)-Glc-alpha-(1,4)-(1-deoxy-1-[(2-pyridyl)amino]-D-glucitol) -> Glc-alpha-(1,4)-Glc-alpha-(1,4)-Glc-alpha-(1,4)(Glc-alpha-(1,6))Glc-alpha-(1,4)-Glc-alpha-(1,4)-Glc-alpha-(1,4)-Glc-alpha-(1,4)-(1-deoxy-1-[(2-pyridyl)amino]-D-glucitol) + Glc-alpha-(1,4)-Glc-alpha-(1,4)-Glc-alpha-(1,4)-Glc-alpha-(1,4)-Glc-alpha-(1,4)-Glc-alpha-(1,4)-Glc-alpha-(1,4)-(1-deoxy-1-[(2-pyridyl)amino]-D-glucitol) (i.e. B5/84 + G6PA) [Yamamoto 2009]; analysis of the substrate specificities of 4-alpha-glucanotransferase and amylo-alpha-1,6-glucosidase (EC 3.2.1.33) using fluorogenic biantennary dextrins such as G-GG-G-(G-G-G-G<->)G-G-GPA (F4/4/2, where GPA = 1-deoxy-1-[(2-pyridyl)amino]-D-glucitol), G-(G-G-G-G<->)G-G-GPA (F1/4/2), and G-G-G-G-G-G-G-(G<->)G-G-GPA (F7/1/2). Contrary to the prevailing hypothesis, the main branch of F4/4/2 is an important donor substrate component of 4-alpha-glucanotransferase and does not serve as an acceptor substrate. But when G-G-G-G-G-GPA is added to the mixture, it successfully accepts a maltotriosyl (G3-) residue from F4/4/2. The debranching activity of GDE towards phosphorylase-limit glycogen substantially increases when methyl alpha-maltooligosides with lengths equal to or greater than that of methyl alpha-maltopentaoside (G5-OCH3) are added to the enzyme reaction mixture. GP-limit dextrin is a bifunctional substrate possessing both donor and acceptor moieties for GDE 4-alpha-glucanotransferase. Maltohexaose is both acceptor and activator of 4-alpha-glucanotransferase. Synthesis of fluorogenic biantennary dextrins F3/1/2, F4/1/2, F5/1/2, F4/1/3, F1/4/2, F4/4/2, and F4/4/3. Substrate specificity of GDE 4-alpha-glucanotransferase, overview [Ikeda 2022]
Activators (+) in Sus scrofa: cyclodextrin (the extent of 4-alpha-glucanotransferase activation increases with cyclodextrin concentration before reaching a constant value) [Watanabe 2006]; alpha-cyclodextrin (activates GDE in liver) [Yamamoto 2009]; beta-cyclodextrin (activates GDE in liver) [Yamamoto 2009]; gamma-cyclodextrin (activates GDE in liver) [Yamamoto 2009]
Specific activity in Sus scrofa: Glcalpha1-4Glcalpha1-4Glcalpha1-4Glcalpha1-4Glcalpha1-4(Glcalpha1-4Glcalpha1-4 Glcalpha1-4Glcalpha1-6)Glcalpha1-4Glcalpha1-4Glc-maltose, Glcalpha1-4Glcalpha1-4 Glcalpha1-4Glcalpha1-4(Glcalpha1-4Glcalpha1-4Glcalpha1-4Glcalpha1-6)Glcalpha1-4 Glcalpha1-4Glcalpha1-4Glc-maltose or Glcalpha1-4Glcalpha1-4Glcalpha1-4(Glcalpha1-4 Glcalpha1-4Glcalpha1-4Glcalpha1-6)Glcalpha1-4Glcalpha1-4Glcalpha1-4Glcalpha1-4Glc-maltose are suitable fluorogenic substrates for assaying debranching enzyme [Watanabe 2005]; 1.36 µmol/min/mg [Watanabe 2006]
Function in Sus scrofa: metabolism (a distinct macroscopic debranching pathway is proposed: via 4-alpha-glucanotransferase, the G3-residue of the donor branch is transferred to a long (n >/= 5) linear Gn-residue linked to a different branching G residue) [Ikeda 2022]; physiological function (glycogen debranching enzyme (GDE) is bifunctional in that it exhibits both 4-alpha-glucanotransferase (EC 2.4.1.25) and amylo-alpha-1,6-glucosidase activity at two distinct catalytic sites. GDE converts the phosphorylase-limit biantennary branch into a linear maltooligosyl residue, which is then subjected to phosphorylase, and glycogen degradation continues) [Ikeda 2022]
Source tissue in Sus scrofa: skeletal muscle [Watanabe 2005, Ikeda 2022]; muscle (enzyme is more active in longissimus dorsi than in masseter. In both muscles the activity begins to fall at temperatures below 39°C and is almost zero when the temperature decreases to below 15°C. The activity of GDE may control the rate of glycogenolysis and glycolysis, but does not block rapid glycolysis and pH decrease when the temperature is high) [Kylae-Puhju 2004]; liver [Watanabe 2006, Watanabe 2008, Yamamoto 2009]
Molecular weight in Sus scrofa: 170000 Da (gel filtration) [Watanabe 2006]
pH optimum in Sus scrofa: 6 (assay at) [Watanabe 2008, Yamamoto 2009, Ikeda 2022]
Temperature optimum in Sus scrofa: 37 °C (assay at) [Watanabe 2008, Yamamoto 2009, Ikeda 2022]
Names used in Sus scrofa: glycogen debranching enzyme [Watanabe 2005, Kylae-Puhju 2004, Watanabe 2008, Yamamoto 2009, Ikeda 2022]; GDE [Kylae-Puhju 2004, Watanabe 2008, Yamamoto 2009, Ikeda 2022]; 4-alpha-glucanotransferase [Watanabe 2008]; GDE is a member of the alpha-amylase family [Yamamoto 2009]; see also EC 3.2.1.33 [Ikeda 2022]

Protein in Saccharomyces cerevisiae: yeast; D-346, ATCC 56960 [Tabata 1992]; yeast [Nakayama 2000]; studied in [Wattebled 2003]
Substrates and products in Saccharomyces cerevisiae: 6-O-alpha-D-glucosyl-cyclodextrins + H2O -> D-glucose + cyclodextrins [Tabata 1992]; 6-O-alpha-D-glucosyl-cyclomalto-octaose + H2O -> D-glucose + cyclodextrins [Tabata 1992]; 6-O-alpha-D-glucosyl-cyclomaltoheptaose + H2O -> D-glucose + cyclodextrins [Tabata 1992, Nakayama 2000]; appears to be exclusively oligo-1,4-1,4-glucantransferase-amylo 1,6-glucosidase and does not have isoamylase [Tabata 1992]; does not act on 6-O-alpha-maltosyl cyclomaltoheptaose [Tabata 1992]; 2 different enzyme activities, oligo-1,4-1,4-glucan-4-glycosyltransferase EC 2.4.1.25 and amylo-1,6-glucosidase EC 3.2.1.33 reside on the same polypeptide chain [Nakayama 2000]; phi-dextrin -> ? [Nakayama 2000]
KM in Saccharomyces cerevisiae: 2.8 mM for phi-dextrin (recombinant enzyme) [Nakayama 2000]; 3 mM for phi-dextrin (native enzyme) [Nakayama 2000]; 10.5 mM for 6-O-alpha-D-glucosyl-cyclomaltoheptaose (native enzyme) [Nakayama 2000]; 11.2 mM for 6-O-alpha-D-glucosyl-cyclomaltoheptaose (recombinant enzyme) [Nakayama 2000]
Specific activity in Saccharomyces cerevisiae: 3.85 µmol/min/mg [Tabata 1992]; 4.91 µmol/min/mg [Nakayama 2000]
Molecular weight in Saccharomyces cerevisiae: 165000 Da (purified recombinant enzyme, SDS-PAGE) [Nakayama 2000]; 174900 Da (estimated from amino acid sequence, deduced from nucleotide sequence) [Nakayama 2000]
Storage in Saccharomyces cerevisiae: -80°C, purified recombinant enzyme, 20 mM sodium phosphate buffer containing 15% glycerol, pH 7.0, no decrease in acivity observed for 1 month [Nakayama 2000]
Cloning in Saccharomyces cerevisiae: cloned into pTrc99A plasmid vector and expressed in Escherichia coli JM105 [Nakayama 2000]; YPR1184w gene encodes the glycogen debranching enzyme [Wattebled 2003]
Purification in Saccharomyces cerevisiae: native and recombinant enzyme [Nakayama 2000]
Names used in Saccharomyces cerevisiae: GDE [Nakayama 2000]; glycogen debranching enzyme [Nakayama 2000]; oligo-1,4-1,4-glucantransferase [Nakayama 2000]

Protein in Corynebacterium glutamicum ATCC 13032: studied in [Nimpiboon 2016a, Vongpichayapaiboon 2016, Nimpiboon 2016b]; Cgl2297 (Q8NNA7) [Joo 2016, Marecek 2021, Leoni 2021, Ngawiset 2023, Krusong 2022]
Substrates and products in Corynebacterium glutamicum ATCC 13032: maltoheptaose + maltoheptaose -> ? [Nimpiboon 2016a]; maltohexaose + maltohexaose -> maltooligosaccharide [Nimpiboon 2016a]; maltopentaose + maltopentaose -> maltooligosaccharides [Nimpiboon 2016a]; maltotetraose + maltotetraose -> maltooligosaccharides [Nimpiboon 2016a]; maltotriose + maltotriose -> maltooligosaccharides (most efficient substrate) [Nimpiboon 2016a]; corn starch + glycosyl acceptor -> large-ring cyclodextrins [Vongpichayapaiboon 2016]; glutinous-rice starch + glycosyl acceptor -> large-ring cyclodextrins [Vongpichayapaiboon 2016]; pea starch + glycosyl acceptor -> large-ring cyclodextrins [Vongpichayapaiboon 2016]; potato starch + maltose -> large-ring cyclodextrins [Vongpichayapaiboon 2016]; rice starch + glycosyl acceptor -> large-ring cyclodextrins [Vongpichayapaiboon 2016]; maltohexaose + glycosyl acceptor -> maltose + D-glucose + maltooligosaccharides [Nimpiboon 2016b]; maltopentaose + glycosyl acceptor -> maltose + D-glucose + maltooligosaccharides [Nimpiboon 2016b]; maltose + glycosyl acceptor -> ? (lowest activity) [Nimpiboon 2016b]; maltotetraose + glycosyl acceptor -> maltose + D-glucose + maltooligosaccharides (second best substrate) [Nimpiboon 2016b]; maltotriose + glycosyl acceptor -> maltose + D-glucose + maltooligosaccharides (best substrate) [Nimpiboon 2016b]; maltose, maltotriose, maltotetraose, and beta-cyclodextrin substrate binding enzyme structures, analysis and docking, overview [Marecek 2021]; amylomaltases (4-alpha-glucanotransferases) are enzymes which can perform a double-step catalytic process, resulting in a transglycosylation reaction. They hydrolyse glucosidic bonds of alpha-1,4'-D-glucans and transfer the glucan portion with the newly available anomeric carbon to the 4'-position of an alpha-1,4'-D-glucan acceptor. The intramolecular reaction produces a cyclic alpha-1,4'-glucan [Leoni 2021]; starch + maltohexaose -> ? [Ngawiset 2023]; starch + maltopentaose -> ? [Ngawiset 2023]; starch + maltose -> ? [Ngawiset 2023]; starch + maltotetraose -> ? [Ngawiset 2023]; starch + maltotriose -> ? [Ngawiset 2023]; the enzyme produces oligosaccharides with degree of polymerization (DP) of DP19-DP50 from pea starch and of DP22-DP54 from tapioka starch [Krusong 2022]

Protein in Manihot esculenta: cultivar KU50 [Tantanarat 2014]; A0A2C9VJ68 (cv. AM560-2, Jatropha manihot) [Krusong 2022]
Substrates and products in Manihot esculenta: maltotriose + maltotriose -> maltooligosaccharides [Tantanarat 2014]; potato amylose + glycosyl acceptor -> cycloamylose (product: the enzyme can produce cycloamyloses in the range 16 to more than 60 glucose residues) [Tantanarat 2014]; the enzyme produces oligosaccharides with degree of polymerization (DP) of DP22 to over DP60 from potato amylose [Krusong 2022]
KM in Manihot esculenta: 69.2 mM for maltotriose (at pH 7.0 and 37 °C) [Tantanarat 2014]
kcat in Manihot esculenta: 894 s-1 for maltotriose (at pH 7.0 and 37 °C) [Tantanarat 2014]
kcat/KM in Manihot esculenta: 12.9 mM-1 s-1 for maltotriose (at pH 7.0 and 37 °C) [Tantanarat 2014]
Function in Manihot esculenta: evolution (members of 4alphaGTases include amylomaltases from microorganisms and disproportionation enzymes (D-enzymes) from plants and algae, as well as the bacterial cyclodextrin glucanotransferases (CGTases, EC 2.4.1.19). 4alphaGTases belong to the glycoside hydrolase GH13, GH57, and GH77 families as classified by the CAZy database. Pyrobaculum aerophilum amylomaltase belongs to GH77) [Krusong 2022]; physiological function (4-alpha-glucanotransferases (4alphaGTases) catalyze a hydrolysis of an alpha-1,4-linkage and a transfer of a (1,4)-alpha-D-glucan to an acceptor. The intermolecular transglycosylation or disproportionation reaction results in longer chain linear oligosaccharides, while the intramolecular transglycosylation or cyclization reaction produces large-ring cyclodextrins (LR-CDs) or cycloamyloses (CAs), which is a dominant feature in this group. Large-ring cyclodextrin (LR-CD) or cycloamylose (CA) are cyclic (1,4)-alpha-D-glucan polymers consisting of nine or more glucose units, a higher degree of polymerization (DP) than well-known cyclodextrins (alpha-, beta-, and gamma-cyclodextrins (CDs) or CD6, CD7, and CD8). LR-CDs can be produced from starch or linear amylose by an enzymatic reaction of 4alphaGTases, especially the amylomaltases and D-enzymes) [Krusong 2022]
Subunits in Manihot esculenta: homodimer (2 * 59400, calculated from amino acid sequence) [Tantanarat 2014]
Molecular weight in Manihot esculenta: 59400 Da (2 * 59400, calculated from amino acid sequence) [Tantanarat 2014]; 117000 Da (gel filtration) [Tantanarat 2014]
pH optimum in Manihot esculenta: 6-8 [Tantanarat 2014]; 6-8 (disproportionation activity) [Krusong 2022]
Temperature optimum in Manihot esculenta: 37 °C [Tantanarat 2014]; 37 °C (disproportionation activity) [Krusong 2022]
pI in Manihot esculenta: 5.1 (calculated from amino acid sequence) [Tantanarat 2014]
Cloning in Manihot esculenta: expressed in Escherichia coli BL21 Star (DE3) One Shot cells [Tantanarat 2014]
Purification in Manihot esculenta: Ni HiTrap column chromatography and Superdex 75 gel filtration [Tantanarat 2014]
Names used in Manihot esculenta: 4alphaGTase [Tantanarat 2014, Krusong 2022]; DPE1 [Tantanarat 2014]; amylomaltase [Krusong 2022]; MalQ [Krusong 2022]; MeDPE1 [Krusong 2022]

Protein in Pisum sativum: pea; L. cv. Laxton's progress No. 9 [Kakefuda 1989]; pea [Wattebled 2003]
Substrates and products in Pisum sativum: maltohexaose + maltotriose -> maltodextrins [Kakefuda 1989]; maltopentaose + maltotriose -> maltodextrins [Kakefuda 1989]; maltotetraose + maltotriose -> maltodextrins [Kakefuda 1989]; maltotheptaose + maltotriose -> maltodextrins [Kakefuda 1989]; maltotriose + maltotriose -> maltopentaose + D-glucose [Kakefuda 1989]; maltotriose + maltotriose -> maltodextrins [Kakefuda 1989]; major pathway for starch degradation in chloroplasts [Kakefuda 1989]; cannot use maltose or cyclohexaamylose as a substrate [Kakefuda 1989]
KM in Pisum sativum: 3.3 mM for maltotriose [Kakefuda 1989]
Localisation in Pisum sativum: chloroplast [Kakefuda 1989]; cytosol [Kakefuda 1989]
Source tissue in Pisum sativum: stipule [Kakefuda 1989]
Subunits in Pisum sativum: dimer (2 * 50000, SDS-PAGE) [Kakefuda 1989]
Molecular weight in Pisum sativum: 50000 Da (2 * 50000, SDS-PAGE) [Kakefuda 1989]; 98000 Da (gel filtration) [Kakefuda 1989]
pH optimum in Pisum sativum: 5.2 [Kakefuda 1989]; 7.5-8 [Kakefuda 1989]
Stability in Pisum sativum: unstable to freezing, glycerol reduces activity and cannot be used to stabilize the enzyme at freezing temperatures [Kakefuda 1989]
Storage in Pisum sativum: 0°C, unstable to freezing [Kakefuda 1989]; 4°C, stable for several months [Kakefuda 1989]

Protein in Acidothermus cellulolyticus: Acel_1601 (A0LVB3) [Jiang 2014, Leoni 2021, Krusong 2022]
Reaction and mechanism in Acidothermus cellulolyticus: Transfers a segment of a (1->4)-alpha-D-glucan to a new position in an acceptor, which may be glucose or a (1->4)-alpha-D-glucan (reactions catalyzed by 4alpha-GTases: disproportionation, transglycosylation, and cyclization, overview) [Leoni 2021]
Substrates and products in Acidothermus cellulolyticus: amylose + glycosyl acceptor -> ? [Jiang 2014]; corn starch + glycosyl acceptor -> ? [Jiang 2014]; amylomaltases (4-alpha-glucanotransferases) are enzymes which can perform a double-step catalytic process, resulting in a transglycosylation reaction. They hydrolyse glucosidic bonds of alpha-1,4'-D-glucans and transfer the glucan portion with the newly available anomeric carbon to the 4'-position of an alpha-1,4'-D-glucan acceptor. The intramolecular reaction produces a cyclic alpha-1,4'-glucan [Leoni 2021]
Function in Acidothermus cellulolyticus: evolution (the enzyme belongs to the glycoside hydrolase family 77, GH77. Comparisons of enzyme sequences, structure-function relationships, and different structure type groups, overview) [Leoni 2021]; metabolism (amylomaltases in prokaryotes are involved in glycogen degradation and maltose metabolism) [Leoni 2021]; physiological function (amylomaltases (4-alpha-glucanotransferases) are enzymes which can perform a double-step catalytic process, resulting in a transglycosylation reaction. They hydrolyse glucosidic bonds of alpha-1,4'-D-glucans and transfer the glucan portion with the newly available anomeric carbon to the 4'-position of an alpha-1,4'-D-glucan acceptor. The intramolecular reaction produces a cyclic alpha-1,4'-glucan) [Leoni 2021]; evolution (members of 4alphaGTases include amylomaltases from microorganisms and disproportionation enzymes (D-enzymes) from plants and algae, as well as the bacterial cyclodextrin glucanotransferases (CGTases, EC 2.4.1.19). 4alphaGTases belong to the glycoside hydrolase GH13, GH57, and GH77 families as classified by the CAZy database. Pyrobaculum aerophilum amylomaltase belongs to GH77) [Krusong 2022]; physiological function (4-alpha-glucanotransferases (4alphaGTases) catalyze a hydrolysis of an alpha-1,4-linkage and a transfer of a (1,4)-alpha-D-glucan to an acceptor. The intermolecular transglycosylation or disproportionation reaction results in longer chain linear oligosaccharides, while the intramolecular transglycosylation or cyclization reaction produces large-ring cyclodextrins (LR-CDs) or cycloamyloses (CAs), which is a dominant feature in this group. Large-ring cyclodextrin (LR-CD) or cycloamylose (CA) are cyclic (1,4)-alpha-D-glucan polymers consisting of nine or more glucose units, a higher degree of polymerization (DP) than well-known cyclodextrins (alpha-, beta-, and gamma-cyclodextrins (CDs) or CD6, CD7, and CD8). LR-CDs can be produced from starch or linear amylose by an enzymatic reaction of 4alphaGTases, especially the amylomaltases and D-enzymes) [Krusong 2022]
pH optimum in Acidothermus cellulolyticus: 7.5 (disproportionation activity) [Krusong 2022]
Temperature optimum in Acidothermus cellulolyticus: 75 °C (disproportionation activity) [Krusong 2022]
Cloning in Acidothermus cellulolyticus: expressed in Escherichia coli BL21(DE3) cells [Jiang 2014]
Purification in Acidothermus cellulolyticus: Ni-NTA column chromatography, and gel filtration [Jiang 2014]
Application in Acidothermus cellulolyticus: potential industrial application of amylomaltases from extremophilic Bacteria and Archaea, overview [Leoni 2021]; synthesis (starch modifications and synthesis of cycloamyloses (CAs) for applicative purposes, detailed overview) [Leoni 2021]
Names used in Acidothermus cellulolyticus: 4alphaGT [Jiang 2014]; 4alpha-GTase [Leoni 2021]; amylomaltase [Leoni 2021, Krusong 2022]; MalQ [Leoni 2021, Krusong 2022]; prokaryotic 4-alpha-glucanotransferase [Leoni 2021, Krusong 2022]; 4alphaGTase [Krusong 2022]

Protein in Borreliella burgdorferi: studied in [Terada 1999]; malQ (O51188) [Wattebled 2003]; A6YM39 (Lyme disease spirochaete, strain BB0166, gene malQ) [Godany 2008]; A6YM39 [Krusong 2022]
Substrates and products in Borreliella burgdorferi: MalQ is able to hydrolyse malto-oligosaccharides as well as to form their longer transglycosylation products and shows activity towards glucose, G1, and a series of malto-oligosaccharides, G2-G7, i.e. maltose, maltotriose, maltotetraose, maltopentaose, maltohexaose and maltoheptaose [Godany 2008]
Function in Borreliella burgdorferi: evolution (members of 4alphaGTases include amylomaltases from microorganisms and disproportionation enzymes (D-enzymes) from plants and algae, as well as the bacterial cyclodextrin glucanotransferases (CGTases, EC 2.4.1.19). 4alphaGTases belong to the glycoside hydrolase GH13, GH57, and GH77 families as classified by the CAZy database. Pyrobaculum aerophilum amylomaltase belongs to GH77) [Krusong 2022]; physiological function (4-alpha-glucanotransferases (4alphaGTases) catalyze a hydrolysis of an alpha-1,4-linkage and a transfer of a (1,4)-alpha-D-glucan to an acceptor. The intermolecular transglycosylation or disproportionation reaction results in longer chain linear oligosaccharides, while the intramolecular transglycosylation or cyclization reaction produces large-ring cyclodextrins (LR-CDs) or cycloamyloses (CAs), which is a dominant feature in this group. Large-ring cyclodextrin (LR-CD) or cycloamylose (CA) are cyclic (1,4)-alpha-D-glucan polymers consisting of nine or more glucose units, a higher degree of polymerization (DP) than well-known cyclodextrins (alpha-, beta-, and gamma-cyclodextrins (CDs) or CD6, CD7, and CD8). LR-CDs can be produced from starch or linear amylose by an enzymatic reaction of 4alphaGTases, especially the amylomaltases and D-enzymes) [Krusong 2022]
pH optimum in Borreliella burgdorferi: 5.5 (recombinant enzyme) [Godany 2008]; 5.5 (disproportionation activity) [Krusong 2022]
Temperature optimum in Borreliella burgdorferi: 37 °C (recombinant enzyme) [Godany 2008]; 37 °C (disproportionation activity) [Krusong 2022]
Cloning in Borreliella burgdorferi: putative gene identified in the genome [Terada 1999]; gene malQ, DNA and amino acid sequence determination and analysis, phylogenetic tree, sequence comparisons, expression of the His6-tagged enzyme in Escherichia coli strain BL21 (DE3) [Godany 2008]
Purification in Borreliella burgdorferi: recombinant His6-tagged MalQ from Escherichia coli strain BL21 (DE3) by nickel affinity chromatography [Godany 2008]
Application in Borreliella burgdorferi: medicine (lyme disease) [Wattebled 2003]
Names used in Borreliella burgdorferi: amylomaltase [Godany 2008, Krusong 2022]; GH77 amylomaltase [Godany 2008]; MalQ [Godany 2008, Krusong 2022]; the enzyme belongs to the glycoside hydrolase family 77, together with GH13 and GH70, it forms the clan GH-H, known as the alpha-amylase family [Godany 2008]; 4alphaGTase [Krusong 2022]; prokaryotic 4-alpha-glucanotransferase [Krusong 2022]

References:
[Tabata 1992] Tabata, S.; Hizukuri, S. Properties of yeast debranching enzyme and its specificity toward branched cyclodextrins (1992), Eur. J. Biochem., 206, 345-348.
[Kakefuda 1989] Kakefuda, G.; Duke, S.H. Characterization of pea chloroplast D-enzyme (4-alpha-D-glucanotransferase) (1989), Plant Physiol., 91, 136-143.
[Terada 1999] Terada, Y.; Fujii, K.; Takaha, T.; Okada, S. Thermus aquaticus ATCC 33923 amylomaltase gene cloning and expression and enzyme characterization: production of cycloamylose (1999), Appl. Environ. Microbiol., 65, 910-915.
[Nakayama 2000] Nakayama, A.; Yamamoto, K.; Tabata, S. High expression of glycogen-debranching enzyme in Escherichia coli and its competent purification method (2000), Protein Expr. Purif., 19, 298-303.
[Wattebled 2003] Wattebled, F.; Ral, J.P.; Dauvillee, D.; Myers, A.M.; James, M.G.; Schlichting, R.; Giersch, C.; Ball, S.G.; D'Hulst, C. STA11, a Chlamydomonas reinhardtii locus required for normal starch granule biogenesis, encodes disproportionating enzyme. Further evidence for a function of alpha-1,4 glucanotransferases during starch granule biosynthesis in green algae (2003), Plant Physiol., 132, 137-145.
[Watanabe 2005] Watanabe, Y.; Makino, Y.; Omichi, K. Fluorogenic substrates of glycogen debranching enzyme for assaying debranching activity (2005), Anal. Biochem., 340, 279-286.
[Kylae-Puhju 2004] Kylae-Puhju, M.; Ruusunen, M.; Puolanne, E. Activity of porcine muscle glycogen debranching enzyme in relation to pH and temperature (2004), Meat Sci., 69, 143-149.
[Watanabe 2006] Watanabe, Y.; Makino, Y.; Omichi, K. Activation of 4-alpha-glucanotransferase activity of porcine liver glycogen debranching enzyme with cyclodextrins (2006), J. Biochem., 140, 135-140.
[Godany 2008] Godany, A.; Vidova, B.; Janecek, S. The unique glycoside hydrolase family 77 amylomaltase from Borrelia burgdorferi with only catalytic triad conserved (2008), FEMS Microbiol. Lett., 284, 84-91.
[Watanabe 2008] Watanabe, Y.; Makino, Y.; Omichi, K. Donor substrate specificity of 4-alpha-glucanotransferase of porcine liver glycogen debranching enzyme and complementary action to glycogen phosphorylase on debranching (2008), J. Biochem., 143, 435-440.
[Yamamoto 2009] Yamamoto, E.; Watanabe, Y.; Makino, Y.; Omichi, K. Ispection of the activator binding site for 4-alpha-glucanotransferase in porcine liver glycogen debranching enzyme with fluorogenic dextrins (2009), J. Biochem., 145, 585-590.
[Jiang 2014] Jiang, H.; Miao, M.; Ye, F.; Jiang, B.; Zhang, T. Enzymatic modification of corn starch with 4-alpha-glucanotransferase results in increasing slow digestible and resistant starch (2014), Int. J. Biol. Macromol., 65, 208-214.
[Nimpiboon 2016a] Nimpiboon, P.; Kaulpiboon, J.; Krusong, K.; Nakamura, S.; Kidokoro, S.; Pongsawasdi, P. Mutagenesis for improvement of activity and thermostability of amylomaltase from Corynebacterium glutamicum (2016), Int. J. Biol. Macromol., 86, 820-828.
[Vongpichayapaiboon 2016] Vongpichayapaiboon, T.; Pongsawasdi, P.; Krusong, K. Optimization of large-ring cyclodextrin production from starch by amylomaltase from Corynebacterium glutamicum and effect of organic solvent on product size (2016), J. Appl. Microbiol., 120, 912-920.
[Tantanarat 2014] Tantanarat, K.; ONeill, E.; Rejzek, M.; Field, R.; Limpaseni, T. Expression and characterization of 4-alpha-glucanotransferase genes from Manihot esculenta Crantz and Arabidopsis thaliana and their use for the production of cycloamyloses (2014), Process Biochem., 49, 84-89.
[Nimpiboon 2016b] Nimpiboon, P.; Krusong, K.; Kaulpiboon, J.; Kidokoro, S.; Pongsawasdi, P. Roles of N287 in catalysis and product formation of amylomaltase from Corynebacterium glutamicum (2016), Biochem. Biophys. Res. Commun., 478, 759-764 .
[Joo 2016] Joo, S.; Kim, S.; Seo, H.; Kim, K.J. Crystal structure of amylomaltase from Corynebacterium glutamicum (2016), J. Agric. Food Chem., 64, 5662-5670 .
[Ikeda 2022] Ikeda, A.; Makino, Y.; Matsubara, H. Glycogen debranching pathway deduced from substrate specificity of glycogen debranching enzyme (2022), Glycoconj. J., 39, 345-355.
[Marecek 2021] Marecek, F.; Mller, M.S.; Svensson, B.; Janecek, S. A putative novel starch-binding domain revealed by in silico analysis of the N-terminal domain in bacterial amylomaltases from the family GH77 (2021), 3 Biotech, 11, 229.
[Leoni 2021] Leoni, C.; Gattulli, B.A.R.; Pesole, G.; Ceci, L.R.; Volpicella, M. Amylomaltases in extremophilic microorganisms (2021), Biomolecules, 11, 1335.
[Ngawiset 2023] Ngawiset, S.; Ismail, A.; Murakami, S.; Pongsawasdi, P.; Rungrotmongkol, T.; Krusong, K. Identification of crucial amino acid residues involved in large ring cyclodextrin synthesis by amylomaltase from Corynebacterium glutamicum (2023), Comput. Struct. Biotechnol. J., 21, 899-909.
[Mehboob 2020] Mehboob, S.; Ahmad, N.; Munir, S.; Ali, R.; Younas, H.; Rashid, N. Gene cloning, expression enhancement in Escherichia coli and biochemical characterization of a highly thermostable amylomaltase from Pyrobaculum calidifontis (2020), Int. J. Biol. Macromol., 165, 645-653.
[Krusong 2022] Krusong, K.; Ismail, A.; Wangpaiboon, K.; Pongsawasdi, P. Production of large-ring cyclodextrins by amylomaltases (2022), Molecules, 27, 1446.